Reaction catalysed:
- adenosine 5'-phosphosulfate + H2O = sulfate + AMP + 2 H(+)
Rhea reactions: adenosine 5'-phosphosulfate + H2O = sulfate + AMP + 2 H(+) (RHEA:17041)

Swiss-Prot proteins (8 in 5 organisms):
- Arabidopsis thaliana (Mouse-ear cress): FHIT (F4KEV7), HINT1 (Q8GUN2), HINT3 (F4K1R2), HINT4 (Q84VV6)
- Bos taurus (Bovine): FHIT (Q1KZG4)
- Homo sapiens (Human): FHIT (P49789)
- Mus musculus (Mouse): Fhit (O89106)
- Rattus norvegicus (Rat): Fhit (Q9JIX3)

This is EC 3.6.2.1, adenylylsulfatase.
Class: Hydrolases (EC 3.-.-.-) > Acting on acid anhydrides (EC 3.6.-.-) > In sulfonyl-containing anhydrides (EC 3.6.2.-)
